Pseudoargiopinin I
KEGG compound C20096

Properties:
* Formula: C36H63N12O5
* Exact mass: 743.5044
* Mol weight: 743.96

Classification:
* Natural toxins > Venoms > Spider venoms > Argiopinins

Cross-references:
* CAS: 117255-12-6
* PubChem: 135626556
